MNXR113394: (2E,6E)-farnesyl-diphosphate diphosphate-lyase (cyclizing, beta-copaene-forming)

Reaction: diphosphate (MNXM11) + beta-copaene (MNXM22503) = (2E,6E)-farnesyl diphosphate (MNXM1363833)
Mass and charge balanced.
Compounds:
- diphosphate (MNXM11; chebi:33019), HO7P2, charge -3, SMILES [H]OP(=O)([O-])OP(=O)([O-])[O-]
- beta-copaene (MNXM22503; chebi:64799), C15H24, charge 0, SMILES C=C1CC[C@H]2[C@H]3C1[C@@]2(C)CC[C@H]3C(C)C
- (2E,6E)-farnesyl diphosphate (MNXM1363833; chebi:175763), C15H25O7P2, charge -3, SMILES CC(C)=CCC/C(C)=C/CC/C(C)=C/COP(=O)([O-])OP(=O)([O-])[O-]
EC numbers: 4.2.3.-; 4.2.3.127 (beta-copaene synthase)

The same reaction in each source database:
- KEGG R10006 ((2E,6E)-farnesyl-diphosphate diphosphate-lyase (cyclizing, beta-copaene-forming)): trans,trans-Farnesyl diphosphate <=> beta-Copaene + Diphosphate
- MetaCyc RXN-8551: (2E,6E)-farnesyl diphosphate => beta-copaene + diphosphate
- Rhea 33111: (2E,6E)-farnesyl diphosphate = beta-copaene + diphosphate
- ModelSEED rxn25000 (beta-copaene synthase; (2E,6E)-farnesyl-diphosphate diphosphate-lyase (cyclizing, beta-copaene-forming); RXN-8551.c): Farnesyldiphosphate = PPi + H+ + beta-copaene
